Caption: The sequential positions (numbered 1–18) constructed for NH3 in the egress pathway. The pictures are simplified in order to maintain the clarity of the multiple positions for NH3 and its hydrogen bonds (black and white). H atoms on the water molecules and their hydrogen bonds are not shown, for clarity. The thin lines to β‐CH3 of Ala65A and γ‐CH2 of Gln191A signify steric boundaries for NH3 at positions 3 and 4. The side chain CH2OH function of Ser115B is disordered in PDB 3U7Q, and both configurations are shown (beachball and filled): only one forms a good OH → NH3 hydrogen bond at position 14. The lines from side chain CH3 of Thr58A are contacts of ca 2.7 Å to N in positions 12, 13, 14, and 15 and are possible C–H → NH3 hydrogen bonds
Paper: Deserts, Rivers, Pools, and Billabongs: Water Features of the Nitrogenase Proteins, and their Functions. Ian Dance, et al. Chembiochem. 2025 Sep 29;26(21). PMC12596930, F30
Pathway figure: Sequential positions (numbered 1–18) constructed for NH3 in the egress pathway
